# hsa-miR-1233-5p

Organism: Mus musculus
Source: miRTarBase
Content: experimentally tested microRNA to target interactions; genes are those of the organism named

Weak evidence from HITS-CLIP聽, PMID 24038734 (1):
- Slc35e2 (solute carrier family 35, member E2)
